Alanine metabolism pathway in M
Genomic and functional analyses of Mycobacterium tuberculosis strains implicate ald in D-cycloserine resistance. Christopher A. Desjardins, et al. Nat Genet. 2016 May;48(5):544-551. PMC4848111, F3

Alanine metabolism pathway in M. tuberculosis. L-alanine-dehydrogenase catalyzes the NAD-dependent interconversion between L-alanine and pyruvate. Under aerobic conditions this reaction allows for the utilization of L-alanine as a nitrogen source, whereas under hypoxic conditions this reaction allows for NADH recycling to NAD+. Separately, the initial step of peptidoglycan synthesis involves conversion of L-alanine to D-alanine by alanine racemase. Two D-alanine molecules are joined by D-ala-D-ala ligase to produce the dipeptide D-alanine-D-alanine, which is subsequently incorporated into the pentapeptide chain of the peptidoglycan cell wall. Both alanine racemase and D-ala-D-ala ligase are competitively inhibited by D-cycloserine, an analog of D-alanine.

Automatic matches of the figure's words to Homo sapiens gene names (unchecked): ABCD1
